Pathway figure: Synthesis of Sterols and Triterpenoid Saponins in Oat.The first committed step in the avenacin pathway is catalyzed by the oxidosqualene cyclase Beta-amyrin synthase (encoded by Sad1)
Paper: Sad3 and Sad4 Are Required for Saponin Biosynthesis and Root Development in Oat. Panagiota Mylona, et al. Plant Cell. 2008 Jan;20(1):201-212. PMC2254932, F1
Text mining of the figure suggests these Homo sapiens genes: USP39

Caption: Synthesis of Sterols and Triterpenoid Saponins in Oat.The first committed step in the avenacin pathway is catalyzed by the oxidosqualene cyclase β-amyrin synthase (encoded by Sad1). sad3 and sad4 mutants accumulate avenacin A-1 lacking the β-1,4–linked d-glucose.
